MNXR184768: reaction in the MetaNetX namespace

Reaction: [(3S,4R)-4-(6-methylheptanoyl)-5-oxooxolan-3-yl]methyl phosphate (MNXM1372168) + H2O (WATER) = (3R,4R)-4-(hydroxymethyl)-3-(6-methylheptanoyl)oxolan-2-one (MNXM35200) + phosphate (MNXM9)
Mass and charge balanced.
Compounds:
- [(3S,4R)-4-(6-methylheptanoyl)-5-oxooxolan-3-yl]methyl phosphate (MNXM1372168; chebi:138605), C13H21O7P, charge -2, SMILES CC(C)CCCCC(=O)[C@@H]1C(=O)OC[C@H]1COP(=O)([O-])[O-]
- H2O (WATER; mnx:WATER), H2O, charge 0, SMILES [H]O[H]
- (3R,4R)-4-(hydroxymethyl)-3-(6-methylheptanoyl)oxolan-2-one (MNXM35200; chebi:73982), C13H22O4, charge 0, SMILES CC(C)CCCCC(=O)[C@@H]1C(=O)OC[C@H]1CO
- phosphate (MNXM9; chebi:43474), HO4P, charge -2, SMILES [H]OP(=O)([O-])[O-]
EC numbers: 3.1.3

The same reaction in each source database:
- MetaCyc RXN-18611: [(3S,4R)-4-(6-methylheptanoyl)-5-oxooxolan-3-yl]methyl phosphate + H2O => 2-isocapryloyl-3R-hydroxymethyl-gamma-butyrolactone + phosphate
- ModelSEED rxn42723: H2O + 2-isocapryloyl-3S-(phosphooxy)methyl-gamma-butyrolactone phosphate = Phosphate + 2-isocapryloyl-3R-hydroxymethyl-gamma-butyrolactone
